L-threonine biosynthesis in Staphylococcus aureus (strain Mu3 / ATCC 700698)

Class: Amino-acid biosynthesis

Sub-pathway: L-threonine from L-aspartate
Step 4 of 5: Homoserine kinase, gene thrB (SAHV_1319), UniProt A7X1Y2, EC 2.7.1.39
  L-homoserine + ATP = O-phospho-L-homoserine + ADP + H(+) [RHEA:13985]
  Location: Cytoplasm
  Function: Catalyzes the ATP-dependent phosphorylation of L-homoserine to L-homoserine phosphate.
  Evidence for the pathway: by sequence model
